MNXR181109: alcohol dehydrogenase [NAD(P)+]

Reaction: NADH (MNXM10) + H(+) (MNXM1) + Phellandral (MNXM74856) = (1S,2S,4R)-isodihydrocarveol (MNXM4907) + NAD(+) (MNXM8)
Mass and charge balanced.
EC numbers: 1.1.1.71 (alcohol dehydrogenase [NAD(P)(+)])

The same reaction in each source database:
- ModelSEED rxn35773 (alcohol dehydrogenase [NAD(P)+]; ALCOHOL-DEHYDROGENASE-NADP+-RXN.c.metaexp.CPD-10029_CPD-12467_NAD_NADH; alcohol dehydrogenase [NAD(P)]; alcohol:NAD(P)+ oxidoreductase; aldehyde reductase (NADPH/NADH); retinal reductase): NAD + (1S,2S,4R)-Iso-dihydrocarveol = NADH + H+ + 4-isopropylcyclohexenecarbaldehyde
